Carbamazepine
Oncorhynchus mykiss, Comparative Toxicogenomics Database, MeSH D002220

Carbamazepine results in decreased activity of protein:
- CAT, GSR (PMID 19757490)

Carbamazepine results in increased activity of protein:
- CAT, GSR (PMID 19778526)

Effects on cell and tissue processes:
- Carbamazepine affects glutathione metabolic process, in Brain, Subcellular Fractions (PMID 20981855)
- [Carbamazepine affects glutathione metabolic process] which results in decreased abundance of Glutathione, in Brain, Subcellular Fractions (PMID 20981855)
- Carbamazepine results in increased lipid oxidation, in Brain, Subcellular Fractions (PMID 20981855)
- Carbamazepine results in increased lipid oxidation, in Muscles (PMID 19757490)
- [Carbamazepine results in increased lipid oxidation] which results in increased abundance of Lipid Peroxides, in Brain, Subcellular Fractions (PMID 20981855)
- [Carbamazepine results in increased lipid oxidation] which results in increased abundance of Thiobarbituric Acid Reactive Substances, in Muscles (PMID 19757490)
- Carbamazepine results in increased negative regulation of glutathione peroxidase activity, in Brain, Subcellular Fractions (PMID 20981855)
- Carbamazepine results in increased negative regulation of glutathione peroxidase activity, in Muscles (PMID 19757490)
- Carbamazepine results in increased negative regulation of P-type sodium:potassium-exchanging transporter activity, in Muscles (PMID 19757490)
- Carbamazepine results in increased negative regulation of superoxide dismutase activity, in Brain, Subcellular Fractions (PMID 20981855)
- Carbamazepine results in increased negative regulation of superoxide dismutase activity, in Muscles (PMID 19757490)
- Carbamazepine results in increased protein oxidation, in Brain, Subcellular Fractions (PMID 20981855)
- Carbamazepine results in increased protein oxidation, in Muscles (PMID 19757490)
